A biosynthetic gene cluster
Organism: Fusarium fujikuroi isolate IMI58289 (NCBI taxon 1279085)
Biosynthetic class: NRPS, Type I
Locus: HF679031.1, positions 2661442-2683453. Evidence linking the locus to the compound: Knock-out studies [doi:10.1111/1462-2920.13576]
Annotation: completeness unknown, quality high, entry pending.

Genes, in cluster order
- BEA4 (FFUJ_09298, CCT73876.1): Zn(II)2Cys6 transcription factor
- FFUJ_09297 (CCT73877.1): uncharacterized protein
- bea1 (FFUJ_09296, CCT73878.1): non-ribosomal peptide synthetase. predicted role: biosynthetic; domain order Condensation_DCL - AMP-binding - PCP - Condensation_LCL - AMP-binding - nMT - PCP - PCP - Condensation_DCL
- BEA2 (FFUJ_09295, CCT73879.1): 2-ketoisovalerate reductase
- BEA3 (FFUJ_09294, CCT73880.1): ATP binding cassette transporter. predicted role: transport

References: doi:10.1111/1462-2920.13576, doi:10.1155/2016/1084670

This cluster makes Beauvericin (MIBiG BGC0003047).

Compounds
- Beauvericin: also called CHEMBL1977672; C45H57N3O9, 783.4095 Da; class Depsipeptide; SMILES CC(C)[C@@H]1C(=O)N([C@H](C(=O)O[C@@H](C(=O)N([C@H](C(=O)O[C@@H](C(=O)N([C@H](C(=O)O1)CC2=CC=CC=C2)C)C(C)C)CC3=CC=CC=C3)C)C(C)C)CC4=CC=CC=C4)C; bioactivity: antibacterial at 3.91 micromolar; structure evidence: Mass spectrometry [doi:10.1111/1462-2920.13576]; NMR [doi:10.1155/2016/1084670]; database ids pubchem:3007984